MNXR113508: glucuronosyl-N-acetylglucosaminyl-proteoglycan 4-alpha-N-acetylglucosaminyltransferase

Reaction: UDP + G13062 = UDP-N-acetyl-D-glucosamine + G00165
Not balanced or not checked.
EC numbers: 2.4.1.224 (glucuronosyl-N-acetylglucosaminyl-proteoglycan 4-alpha-N-acetylglucosaminyltransferase)

The same reaction in each source database:
- KEGG R10139: G00165 + UDP-N-acetyl-D-glucosamine <=> G13062 + UDP
